MCM7: pathway-derived functional interactions
Reactome functional interaction network. Organism: Homo sapiens.

MCM7 acts on [activation] POLA1, POLA2, POLE, POLE2, POLE3, POLE4, PRIM1, PRIM2, RAD17, RFC2, RFC3, RFC4, RFC5.
MCM7 is acted on by [catalysis, same complex, shared input] CDC7, CDK2, DBF4.
MCM7 is acted on by [catalysis] ATR, ATRIP.
MCM7 is acted on by [expression control] BCL3, E2F1, SIN3A.
MCM7 is functionally linked, without direction, to [same complex, shared input] CDC45, CDC6, CDT1, CLSPN, GINS1, GINS2, GINS3, GINS4, KIT-LIGAND, MCM10, MCM2, MCM3, MCM4, MCM5, MCM6, ORC1, ORC2, ORC3, ORC4, ORC4L, ORC5, ORC5L, ORC6, RPA1, RPA2, RPA3, RPA4.
MCM7 is functionally linked, without direction, to [same complex] MCM8.